# TGFB1I1 (transforming growth factor beta 1 induced transcript 1)

Organism: Homo sapiens
Source: PhosphoSitePlus regulatory sites

Modified sites with a known effect (1):
- Y60 phosphorylation: SGDKDHLySTVCKPR | domain Paxillin | function: molecular association, regulation; activity, inhibited | process: transcription, altered | protein binding: SH2D1B (effect not reported); CSK (induced); AR (disrupted) | PMID 10838081; 11856738; 23322602

Protein type: Motility/polarity/chemotaxis; Nuclear receptor co-regulator; Transcription, coactivator/corepressor
UniProt: O43294
